Npm1: innate immunity interactions
Curated in InnateDB. Organism: Mus musculus.

- Eed physically associates with Npm1 (physical association). coimmunoprecipitation, stem cell, embryo, PMID 24457600